P-glycoprotein inducer and activator TX5
Rattus norvegicus, Comparative Toxicogenomics Database, MeSH C000710058

P-glycoprotein inducer and activator TX5 results in increased activity of protein:
- ABCB1 (PMID 31756430)

Interactions in context:
- [P-glycoprotein inducer and activator TX5 results in increased activity of ABCB1 protein] which results in increased export of Digoxin (PMID 31756430)
- [P-glycoprotein inducer and activator TX5 results in increased activity of ABCB1 protein] which results in increased export of Rhodamine 123 (PMID 31756430)
- [Verapamil results in decreased activity of ABCB1 protein] inhibits the reaction [P-glycoprotein inducer and activator TX5 results in increased export of Rhodamine 123] (PMID 31756430)
